Organism: Homo sapiens
Source: CORUM
Cell line: in vitro
Purification: two hybrid; luminiscence technology
Reference: PMID 9482670

Subunits (2):
- NCOA1 (nuclear receptor coactivator 1): Nuclear receptor coactivator 1
- NR3C2 (nuclear receptor subfamily 3 group C member 2): Mineralocorticoid receptor

Complex: NCOA1-NR3C2 complex
Formation of the NCOA1-NR3C2 complex occurs in a ligand-dependent manner. For yeast-2-hybrid experiments full-length NCOA1 and a C-terminal mineralocorticoid receptor (NR3C2; MR) fragment containing the complete HBD and most of the hinge region were used. However, functional analysis in another publication (PMID: 15336697) has been conducted using full-length proteins.
Synonyms: SRC1-MR complex
Functions: nucleus; regulation of DNA-templated transcription; cellular response to mineralocorticoid stimulus
Drugs: Using luciferase reporter gene experiments in CV-1 cells, it was shown that the non-FDA approved drug aldosterone or cortisol increase the activity of the NCOA1-NR3C2 complex (PMID: 15336697).
